Organisms with evidence: Arabidopsis thaliana col
Source: MetaCyc

Steps:
1. L-pentahomomethionine + 2 oxygen + 2 reduced [NADPH-hemoprotein reductase] => (E)-8-(methylsulfanyl)octanal oxime + CO2 + 3 H2O + 2 oxidized [NADPH-hemoprotein reductase] (EC 1.14.14.42)
   enzyme: CYP79F2 pentahomomethionine monooxygenase [Arabidopsis thaliana], encoded by CYP79F2 (At1g16400)
   enzyme: CYP79F1 pentahomomethionine monooxygenase [Arabidopsis thaliana], encoded by CYP79F1 (At1g16410)
2. (E)-8-(methylsulfanyl)octanal oxime + oxygen + a reduced [NADPH-hemoprotein reductase] => 1-(methylsulfanyl)-8-aci-nitrooctane + H2O + an oxidized [NADPH-hemoprotein reductase]
   enzyme: CYP83A1 monooxygenase [Arabidopsis thaliana], encoded by CYP83A1 (At4g13770)
3. 1-(methylsulfanyl)-8-aci-nitrooctane + glutathione => (E)-1-(glutathion-S-yl)-N-hydroxy-ω-(methylsulfanyl)octan-1-imine + H2O (spontaneous)
   enzyme: Cytochrome P450 83A1 [Arabidopsis thaliana], encoded by CYP83A1 (At4g13770)
4. (E)-1-(glutathion-S-yl)-N-hydroxy-ω-(methylsulfanyl)octan-1-imine + H2O => (E)-1-(L-cysteinylglycin-S-yl)-N-hydroxy-ω-(methylsulfanyl)octan-1-imine + L-glutamate (EC 3.4.19.16)
   enzyme: 8-methylthiooctylhydroximoyl-glutathione γ-glutamyl peptidase [Arabidopsis thaliana], encoded by GGP1 (At4g30530)
5. (E)-1-(L-cysteinylglycin-S-yl)-N-hydroxy-ω-(methylsulfanyl)octan-1-imine + H2O => (E)-1-(L-cystein-S-yl)-N-hydroxy-ω-(methylsulfanyl)octan-1-imine + glycine (EC 3.4.13.23)
   no enzyme is linked to this step in the database
6. (E)-1-(L-cystein-S-yl)-N-hydroxy-ω-(methylsulfanyl)octan-1-imine + H2O => (E)-ω-(methylsulfanyl)octyl-thiohydroximate + pyruvate + ammonium (EC 4.4.1.13)
   enzyme: (E)-1-(L-cystein-S-yl)-N-hydroxy-ω-(methylsulfanyl)octan-1-imine C-S lyase [Arabidopsis thaliana], encoded by SUR1 (At2g20610); cofactors: pyridoxal 5'-phosphate
7. (E)-1-(L-cysteinylglycin-S-yl)-N-hydroxy-ω-(methylsulfanyl)octan-1-imine + H2O => (E)-ω-(methylsulfanyl)octyl-thiohydroximate + L-seryl-glycine (EC 4.4.1.M2)
   enzyme: (E)-1-(glycylcystein-S-yl)-8-(methylthio)-octylhydroximate C-S lyase [Arabidopsis thaliana], encoded by SUR1 (At2g20610); cofactors: pyridoxal 5'-phosphate
   follows step 4
8. UDP-α-D-glucose + (E)-ω-(methylsulfanyl)octyl-thiohydroximate => H+ + 7-(methylsulfanyl)heptyl-desulfoglucosinolate + UDP (EC 2.4.1.195)
   enzyme: UDP-glucose:8-methylthiooctylhydroximate  S-glucosyltransferase [Arabidopsis thaliana], encoded by UGT74B1 (At1g24100)
   follows step 6
9. 3'-phosphoadenylyl-sulfate + 7-(methylsulfanyl)heptyl-desulfoglucosinolate => adenosine 3',5'-bisphosphate + H+ + 7-(methylsulfanyl)heptyl-glucosinolate (EC 2.8.2.38)
   enzyme: 7-(methylthio)heptyldesulfoglucosinolate sulfotransferase [Arabidopsis thaliana], encoded by SOT18 (At1g74090)
   enzyme: 7-methylthioheptyldesulfoglucosinolate sulfotransferase [Arabidopsis thaliana], encoded by SOT17 (At1g18590)
10. 7-(methylsulfanyl)heptyl-glucosinolate + oxygen + NADPH + H+ => 7-(methylsulfinyl)heptyl-glucosinolate + H2O + NADP+ (EC 1.14.13.237)
   enzyme: 7-(methylthio)heptylglucosinolate S-oxygenase [Arabidopsis thaliana], encoded by GS-OX2 (At1g62540), GS-OX3 (At1g62560), GS-OX1 (At1g65860), GS-OX4 (At1g62570)

Genes (12): CYP79F2, CYP79F1, CYP83A1, GGP1, SUR1, UGT74B1, SOT18, SOT17, GS-OX2, GS-OX3, GS-OX1, GS-OX4

The pathway described above is: glucosinolate biosynthesis from pentahomomethionine

Identifier: PWYQT-4474
Pathway class: Glucosinolate Biosynthesis
Linked pathways: 9-(methylsulfanyl)-2-oxononanoate -> aliphatic glucosinolate biosynthesis, side chain elongation cycle
Expected taxonomic range: Brassicales
References: PMID 19483696, 18799661, 20303821

Summary:
Glucosinolates are nitrogen and sulfur containing secondary metabolites found mainly in the order Capparales, which includes crop plants such as oilseed rape, and the model plant Arabidopsis of the Brassicaceae family. Glucosinolates play an important role in plant defense. They also give the typical sharp taste and odor to many members of the Brassicaceae family such as mustard.

Glucosinolates are derived from amino acids including methionine, phenylalanine and tyrosine, or tryptophan and are grouped into aliphatic, aromatic, and indolic glucosinolates, respectively. Most of our knowledge on glucosinolate metabolism came from studies in Arabidopsis. Arabidopsis accumulates over 30 different glucosinolates, of which the majority are aliphatic glucosinolates derived from chain elongated methionine (range from homomethionine to hexahomomethionine) (compare aliphatic glucosinolate biosynthesis, side chain elongation cycle). The profile of these glucosinolates varies a lot among Arabidopsis ecotypes, a result of allelic variation of the genes involved in glucosinolate biosynthesis.

The conversion of aldoxime to thiohydroximate in glucosinolate biosynthesis involves the incorporation of reduced sulfur. Cysteine was previously suggested to be the sulfur-donor. Recent evidence indicates, however, glutathione is more likely to be the sulfur-donating molecule [PMID 19483696].
